chrodrimanin H (cpd39101) in ModelSEED biochemistry

formula C25H32O6, charge 0; SMILES C[C@@H]1Cc2c3c(cc(O)c2C(=O)O1)O[C@@]1(C)[C@@H](O)C[C@H]2C(C)(C)C(=O)CC[C@]2(C)[C@@H]1C3; InChIKey FWXJBWSYMUZVRM-GIOGGLKRSA-N

ChEBI 156416

Formed in:
- NADPH + O2 + H+ + chrodrimanin C => H2O + NADP + chrodrimanin H (rxn55826)
- Sulfur-Acceptors + chrodrimanin F <=> 2 H+ + Donor-H2 + chrodrimanin H (rxn55840)
Consumed in:
- O2 + 2-Oxoglutarate + chrodrimanin H => H2O + CO2 + Succinate + chrodrimanin E (rxn55837)